Chorismate biosynthesis in Shewanella baltica (strain OS155 / ATCC BAA-1091)

Class: Metabolic intermediate biosynthesis

Sub-pathway: chorismate from D-erythrose 4-phosphate and phosphoenolpyruvate
Step 2 of 7: 3-dehydroquinate synthase, gene aroB (Sbal_4112), UniProt A3DA14, EC 4.2.3.4
  7-phospho-2-dehydro-3-deoxy-D-arabino-heptonate = 3-dehydroquinate + phosphate [RHEA:21968]
  Cofactors: Co(2+), Zn(2+), NAD(+)
  Location: Cytoplasm
  Function: Catalyzes the conversion of 3-deoxy-D-arabino-heptulosonate 7-phosphate (DAHP) to dehydroquinate (DHQ).
  Evidence for the pathway: by sequence model
Step 3 of 7: 3-dehydroquinate dehydratase, gene aroQ (Sbal_0470), UniProt A3CZT7, EC 4.2.1.10
  3-dehydroquinate = 3-dehydroshikimate + H2O [RHEA:21096]
  Function: Catalyzes a trans-dehydration via an enolate intermediate.
  Evidence for the pathway: by sequence model
Step 4 of 7: Shikimate dehydrogenase (NADP(+)), gene aroE (Sbal_0040), UniProt A3CYL3, EC 1.1.1.25
  shikimate + NADP(+) = 3-dehydroshikimate + NADPH + H(+) [RHEA:17737]
  Function: Involved in the biosynthesis of the chorismate, which leads to the biosynthesis of aromatic amino acids. Catalyzes the reversible NADPH linked reduction of 3-dehydroshikimate (DHSA) to yield shikimate (SA).
  Evidence for the pathway: by sequence model
Step 5 of 7: Shikimate kinase, gene aroK (Sbal_4113), UniProt A3DA15, EC 2.7.1.71
  shikimate + ATP = 3-phosphoshikimate + ADP + H(+) [RHEA:13121]
  Cofactors: Mg(2+)
  Location: Cytoplasm
  Evidence for the pathway: by sequence model
Step 6 of 7: 3-phosphoshikimate 1-carboxyvinyltransferase, gene aroA (Sbal_2068), UniProt A3D4A6, EC 2.5.1.19
  3-phosphoshikimate + phosphoenolpyruvate => 5-O-(1-carboxyvinyl)-3-phosphoshikimate + phosphate [RHEA:21256]
  Location: Cytoplasm
  Function: Catalyzes the transfer of the enolpyruvyl moiety of phosphoenolpyruvate (PEP) to the 5-hydroxyl of shikimate-3-phosphate (S3P) to produce enolpyruvyl shikimate-3-phosphate and inorganic phosphate.
  Evidence for the pathway: by sequence model
Step 7 of 7: Chorismate synthase, gene aroC (Sbal_2752), UniProt A3D676, EC 4.2.3.5
  5-O-(1-carboxyvinyl)-3-phosphoshikimate = chorismate + phosphate [RHEA:21020]
  Cofactors: FMNH2
  Function: Catalyzes the anti-1,4-elimination of the C-3 phosphate and the C-6 proR hydrogen from 5-enolpyruvylshikimate-3-phosphate (EPSP) to yield chorismate, which is the branch point compound that serves as the starting substrate for the three terminal pathways of aromatic amino acid biosynthesis. This reaction introduces a second double bond into the aromatic ring system.
  Evidence for the pathway: by sequence model
